Organism: Nostoc sp. (strain PCC 7120 / SAG 25.82 / UTEX 2576)

Sub-pathway: D-glyceraldehyde 3-phosphate and acetaldehyde from 2-deoxy-alpha-D-ribose 1-phosphate
Step 2 of 2: Deoxyribose-phosphate aldolase, gene deoC (alr4174), UniProt Q8YPM0, EC 4.1.2.4
  2-deoxy-D-ribose 5-phosphate = D-glyceraldehyde 3-phosphate + acetaldehyde [RHEA:12821]
  Location: Cytoplasm
  Function: Catalyzes a reversible aldol reaction between acetaldehyde and D-glyceraldehyde 3-phosphate to generate 2-deoxy-D-ribose 5-phosphate.
  Evidence for the pathway: by sequence model

Pathway: 2-deoxy-D-ribose 1-phosphate degradation (carbohydrate degradation) in Nostoc sp. (strain PCC 7120 / SAG 25.82 / UTEX 2576).
